OR8H2 (olfactory receptor, family 8, subfamily H, member 2)
Signalling relations curated in SPIKE. Organism: Homo sapiens.

- Member of: Olfactory receptors-F8 (family)